# tetratricopeptide repeat protein 30
KEGG ortholog K19683
Symbol: TTC30, DYF1

Functional classification
KEGG Orthology (KO) > Brite Hierarchies > Protein families: signaling and cellular processes > Cilium and associated proteins
Cilium and associated proteins > Primary cilia and associated proteins > Intraflagellar transport (IFT) complex B1

Genes in model organisms
Homo sapiens (human): IFT70B, IFT70A
Mus musculus (house mouse): Ift70a2, Ift70b, Ift70a1
Drosophila melanogaster (fruit fly): Ttc30
Caenorhabditis elegans (nematode): dyf-1
Rattus norvegicus (rat): Ift70a1, Ift70a2, Ift70b
Danio rerio (zebrafish): ift70

References
Howard PW et al. Interaction of mouse TTC30/DYF-1 with multiple intraflagellar transport complex B proteins and KIF17. Exp Cell Res 319:2275-81 (2013) doi:10.1016/j.yexcr.2013.06.010
